Organism: Homo sapiens
Source: DisGeNet, disease

Members (11):
1. AGT, APOE, CCL2, CD163, FASLG, GSTP1, HMOX1, MRAS, PLAU, PODXL, TP53

Category: Arterial Diseases, Common Carotid